MNXR196067: S-adenosyl-L-methionine:7-methylxanthine N3-methyltransferase

Reaction: S-adenosyl-L-homocysteine + H(+) + theobromine = S-adenosyl-L-methionine + 7-methylxanthine
Mass and charge balanced.
Compounds:
- S-adenosyl-L-homocysteine (MNXM1102167; chebi:57856), C14H20N6O5S, charge 0, SMILES NC1=NC=NC2=C1N=CN2[C@@H]1O[C@H](CSCC[C@H]([NH3+])C(=O)[O-])[C@@H](O)[C@H]1O
- H(+) (MNXM1; mnx:PROTON), H, charge 1, SMILES [H+]
- theobromine (MNXM905; chebi:28946), C7H8N4O2, charge 0, SMILES CN1C=NC2=C1C(=O)NC(=O)N2C
- S-adenosyl-L-methionine (MNXM1363767; chebi:59789), C15H23N6O5S, charge 1, SMILES C[S+](CC[C@H]([NH3+])C(=O)[O-])C[C@H]1O[C@@H](N2C=NC3=C2N=CN=C3N)[C@H](O)[C@@H]1O
- 7-methylxanthine (MNXM628; chebi:48991), C6H6N4O2, charge 0, SMILES CN1C=NC2=C1C(=O)NC(=O)N2
EC numbers: 2.1.1.159 (theobromine synthase); 2.1.1.160 (caffeine synthase)

The same reaction in each source database:
- KEGG R07919 (S-adenosyl-L-methionine:7-methylxanthine N3-methyltransferase): S-Adenosyl-L-methionine + 7-Methylxanthine <=> S-Adenosyl-L-homocysteine + Theobromine
- MetaCyc RXN-7598: S-adenosyl-L-methionine + 7-methylxanthine => H+ + theobromine + S-adenosyl-L-homocysteine
- Rhea 24604: 7-methylxanthine + S-adenosyl-L-methionine = theobromine + S-adenosyl-L-homocysteine + H(+)
- ModelSEED rxn07709 (S-adenosyl-L-methionine:7-methylxanthine N3-methyltransferase; CTS1; CTS2; MXMT; R07919; S-adenosyl-L-methionine:7-methylxanthine 3-N-methyltransferase; monomethylxanthine methyltransferase; theobromine synthase): S-Adenosyl-L-methionine + 7-Methylxanthine = S-Adenosyl-homocysteine + H+ + Theobromine
